SPAAR (Homo sapiens): relations recorded in Comparative Toxicogenomics Database

SPAAR is affected by S-(1,2-dichlorovinyl)-L-cysteine [PMID 35811015]; benzo[a]pyrene [PMID 27901495]; lipopolysaccharide [PMID 35811015]; valproic acid [PMID 29154799].